Compound: Iodide
KEGG compound C00708
Also called: I-; Iodide ion

## Properties
  Formula: I
  Exact mass: 126.9045
  Mol weight: 126.90

## Reactions
  2 Iodide + Hydrogen peroxide + 2 H+ <=> Iodine + 2 H2O (R02810, EC 1.11.1.8)
  Thyroxine + Reduced acceptor <=> Triiodothyronine + Iodide + Acceptor + H+ (R03734, EC 1.21.99.4)
  3,3',5'-Triiodo-L-thyronine + Iodide + Acceptor + H+ <=> Thyroxine + Reduced acceptor (R07230, EC 1.21.99.3)
  L-Tyrosine + NADP+ + Iodide <=> 3-Iodo-L-tyrosine + NADPH (R09521, EC 1.21.1.1)
  3-Iodo-L-tyrosine + NADP+ + Iodide <=> 3,5-Diiodo-L-tyrosine + NADPH (R09522, EC 1.21.1.1)
  S-Adenosyl-L-methionine + Iodide + H+ <=> S-Adenosyl-L-homocysteine + Methyl iodide (R09523, EC 2.1.1.165)
  L-Tyrosine + 2 NADP+ + 2 Iodide <=> 3,5-Diiodo-L-tyrosine + 2 NADPH (R10059, EC 1.21.1.1)
  2-Methoxyorsellinate-[acp] + Iodide <=> 5-Iodo-2-methoxyorsellinate-[acp] (R11414)

## Pathways
  Thyroid hormone synthesis (map04918)

## Networks
  TRH-TSH-TH signaling (nt06322)

## Cross-references
  CAS: 20461-54-5
  PubChem: 3975
  PDB-CCD: IOD[PDBj]
  NIKKAJI: J209.354E
